Organism: Streptococcus sanguinis (strain SK36)

Sub-pathway: D-glyceraldehyde 3-phosphate and acetaldehyde from 2-deoxy-alpha-D-ribose 1-phosphate
Step 1 of 2: Phosphopentomutase, gene deoB (SSA_1260), UniProt A3CNA8, EC 5.4.2.7
  2-deoxy-alpha-D-ribose 1-phosphate = 2-deoxy-D-ribose 5-phosphate [RHEA:27658]
  alpha-D-ribose 1-phosphate = D-ribose 5-phosphate [RHEA:18793]
  Cofactors: Mn(2+)
  Location: Cytoplasm
  Evidence for the pathway: by sequence model
Step 2 of 2: Deoxyribose-phosphate aldolase, gene deoC (SSA_1036), UniProt A3CMP6, EC 4.1.2.4
  2-deoxy-D-ribose 5-phosphate = D-glyceraldehyde 3-phosphate + acetaldehyde [RHEA:12821]
  Location: Cytoplasm
  Function: Catalyzes a reversible aldol reaction between acetaldehyde and D-glyceraldehyde 3-phosphate to generate 2-deoxy-D-ribose 5-phosphate.
  Evidence for the pathway: by sequence model

Pathway: 2-deoxy-D-ribose 1-phosphate degradation (carbohydrate degradation) in Streptococcus sanguinis (strain SK36).
